Reaction: (5Z)-tetradecenoyl-CoA (MNXM1101197) + diphosphate (MNXM11) + H(+) (MNXM1) + AMP (MNXM728294) = cis-tetradec-5-enoic acid (MNXM1369296) + ATP (MNXM3) + CoA (MNXM727276)
Mass and charge balanced.

The same reaction in each source database:
- BiGG: AMP C10H12N5O7P + Diphosphate + 5Z-Tetradecenoyl Coenzyme A = ATP C10H12N5O13P3 + Coenzyme A + 5Z-Tetradecenoic Acid
- BiGG: AMP C10H12N5O7P + Diphosphate + 5Z-Tetradecenoyl Coenzyme A = Coenzyme A + ATP C10H12N5O13P3 + 5Z-Tetradecenoic Acid
- VMH: ATP + Coenzyme A + 5Z-Tetradecenoic acid => AMP + Diphosphate + 5Z-tetradecenoyl-CoA

Names: Long-Chain-Fatty-Acid Coenzyme A Ligase

Source identifiers: BiGG HMR_0209, BiGG HMR_2945, VMH HMR_0209, VMH HMR_2945
MetaNetX MNXR158262
